Organism: Homo sapiens
Source: scConnect, family

Members (4):
1. PIK3CA, PIK3CB, PIK3CD, PIK3CG

Category: Phosphatidylinositol-4,5-bisphosphate 3-kinase family